ModelSEED biochemistry: compounds

a myo-inositol tetrakisphosphate (cpd43534): MetaCyc Myo-inositol-tetra-kis-phosphates
a phosphoinositide (cpd43535): MetaCyc Phosphoinositides
phosphatidylinositol-36:4 (cpd43536): synonyms PI-36:4; PI36:4; MetaCyc Phosphatidylinositols-36-4
phosphatidylinositol-36:1 (cpd43537): synonyms PI-36:1; PI36:1; MetaCyc Phosphatidylinositols-36-1
phosphatidylinositol-34:2 (cpd43538): synonyms PI-34:2; PI34:2; MetaCyc Phosphatidylinositols-34-2
phosphatidylinositol-36:5 (cpd43539): synonyms PI-36:5; PI36:5; MetaCyc Phosphatidylinositols-36-5
phosphatidylinositol-36:2 (cpd43540): synonyms PI-36:2; PI36:2; MetaCyc Phosphatidylinositols-36-2
a pyrimidine 2'-deoxyribonucleotide (cpd43541): MetaCyc Pyrimidine-deoxyribonucleotides
phosphatidylinositol-34:3 (cpd43542): synonyms PI-34:3; PI34:3; MetaCyc Phosphatidylinositols-34-3
phosphatidylinositol-36:6 (cpd43543): synonyms PI-36:6; PI36:6; MetaCyc Phosphatidylinositols-36-6
phosphatidylinositol-36:3 (cpd43544): synonyms PI-36:3; PI36:3; MetaCyc Phosphatidylinositols-36-3
phosphatidylinositol-34:4 (cpd43545): synonyms PI-34:4; PI34:4; MetaCyc Phosphatidylinositols-34-4
phosphatidylinositol-34:1 (cpd43546): synonyms PI-34:1; PI34:1; MetaCyc Phosphatidylinositols-34-1
an amino alcohol (cpd43547): MetaCyc Amino-alcohols
a diol (cpd43548): MetaCyc Diols
a sulfanylalkanol (cpd43549): MetaCyc CPD-21112
a tertiary alcohol (cpd43550): formula CHOR3, charge 0; SMILES *C(*)(*)O; MetaCyc Tertiary-Alcohols
a 1-stearoyl-2-acyl-sn-glycerol (cpd43553): formula C22H41O5R, charge 0; SMILES *C(=O)O[C@@H](CO)COC(=O)CCCCCCCCCCCCCCCCC; MetaCyc 1-Stearoyl-2-Acyl-Glycerols
a 1-linoleoyl-2-acyl-sn-glycerol (cpd43554): formula C22H37O5R, charge 0; SMILES *C(=O)O[C@@H](CO)COC(=O)CCCCCCC/C=C\C/C=C\CCCCC; MetaCyc 1-Linoleoyl-2-Acyl-Glycerols
a diterpenol (cpd43556): MetaCyc Diterpenols
digalactosyldiacylglycerol-36:1 (cpd43557): synonyms DGDG-36:1; DGDG36:1; MetaCyc Digalactosyldiacylglycerols-36-1
digalactosyldiacylglycerol-34:4 (cpd43558): synonyms DGDG-34:4; DGDG34:4; MetaCyc Digalactosyldiacylglycerols-34-4
digalactosyldiacylglycerol-34:1 (cpd43559): synonyms DGDG-34:1; DGDG34:1; MetaCyc Digalactosyldiacylglycerols-34-1
digalactosyldiacylglycerol-38:4 (cpd43560): synonyms DGDG-38:4; DGDG38:4; MetaCyc Digalactosyldiacylglycerols-38-4
digalactosyldiacylglycerol-36:5 (cpd43561): synonyms DGDG-36:5; DGDG36:5; MetaCyc Digalactosyldiacylglycerols-36-5
digalactosyldiacylglycerol-36:2 (cpd43562): synonyms DGDG-36:2; DGDG36:2; MetaCyc Digalactosyldiacylglycerols-36-2
digalactosyldiacylglycerol-34:5 (cpd43563): synonyms DGDG-34:5; DGDG34:5; MetaCyc Digalactosyldiacylglycerols-34-5
digalactosyldiacylglycerol-34:2 (cpd43564): synonyms DGDG-34:2; DGDG34:2; MetaCyc Digalactosyldiacylglycerols-34-2
digalactosyldiacylglycerol-38:5 (cpd43565): synonyms DGDG-38:5; DGDG38:5; MetaCyc Digalactosyldiacylglycerols-38-5
a monoterpenal (cpd43566): MetaCyc Monoterpenals
digalactosyldiacylglycerol-36:6 (cpd43567): synonyms DGDG-36:6; DGDG36:6; MetaCyc Digalactosyldiacylglycerols-36-6
digalactosyldiacylglycerol-36:3 (cpd43568): synonyms DGDG-36:3; DGDG36:3; MetaCyc Digalactosyldiacylglycerols-36-3
digalactosyldiacylglycerol-34:6 (cpd43569): synonyms DGDG-34:6; DGDG34:6; MetaCyc Digalactosyldiacylglycerols-34-6
digalactosyldiacylglycerol-34:3 (cpd43570): synonyms DGDG-34:3; DGDG34:3; MetaCyc Digalactosyldiacylglycerols-34-3
digalactosyldiacylglycerol-38:6 (cpd43571): synonyms DGDG-38:6; DGDG38:6; MetaCyc Digalactosyldiacylglycerols-38-6
digalactosyldiacylglycerol-38:3 (cpd43572): synonyms DGDG-38:3; DGDG38:3; MetaCyc Digalactosyldiacylglycerols-38-3
digalactosyldiacylglycerol-36:4 (cpd43573): synonyms DGDG-36:4; DGDG36:4; MetaCyc Digalactosyldiacylglycerols-36-4
a sesquiterpenol (cpd43574): MetaCyc Sesquiterpenols
a poly(ethylene glycol) (cpd43575): MetaCyc Polyethylene-glycols
a glycerol dibiphytanyl glycerol tetraether phospholipid (cpd43576): formula C6H10O9PR4, charge -1; SMILES *OC[C@@H]1CO*O[C@H](COP(=O)([O-])O*)CO*O1; MetaCyc GDGT-Phospholipids
a glucosyl-caldito-caldarchaetidylinositol (cpd43577): formula C24H42O24PR2, charge -1; SMILES O=P([O-])(OC[C@@H]1CO*O[C@H](CO[C@H]2[C@H](O)[C@@H](O)[C@@H](O)[C@@]2(O)CO[C@@H]2O[C@H](CO)[C@@H](O)[C@H](O)[C@H]2O)CO*O1)O[C@@H]1[C@H](O)[C@H](O)[C@@H](O)[C@H](O)[C@H]1O; synonyms GCCI; MetaCyc Glucosyl-Calditocaldarchaetidylinositols; reaction: a diglucosylcaldarchaetidylinositol <=> a glucosyl-caldito-caldarchaetidylinositol (rxn60715)
a caldarchaetidylinositol (cpd43578): formula C12H22O14PR2, charge -1; SMILES O=P([O-])(OC[C@@H]1CO*O[C@H](CO)CO*O1)O[C@@H]1[C@H](O)[C@H](O)[C@@H](O)[C@H](O)[C@H]1O; synonyms a glycerol dibiphytanyl glycerol tetraether phosphoinositol; MetaCyc Caldarchaetidylinositol; reaction: UDP-glucose + a caldarchaetidylinositol <=> UDP + H+ + a monoglucosylcaldarchaetidylinositol (rxn58997)
a 2,3-bis-O-geranylfarnesyl-sn-glycero-phospholipid (cpd43581): formula C53H87O6PR, charge -1; SMILES *OP(=O)([O-])OC[C@H](COC/C=C(\C)CC/C=C(\C)CC/C=C(\C)CC/C=C(\C)CCC=C(C)C)OC/C=C(\C)CC/C=C(\C)CC/C=C(\C)CC/C=C(\C)CCC=C(C)C; MetaCyc Digeranylfarnesyl-glycero-phospholipids; reaction: 20 Oxidized-ferredoxins + a 2,3-bis-O-sesterterpanyl-sn-glycero-phospholipid <=> 20 H+ + 20 Reduced-ferredoxins + a 2,3-bis-O-geranylfarnesyl-sn-glycero-phospholipid (rxn60190)
a 2,3-bis-O-sesterterpanyl-sn-glycero-phospholipid (cpd43582): formula C53H107O6PR, charge -1; SMILES *OP(=O)([O-])OC[C@H](COCC[C@H](C)CCC[C@H](C)CCC[C@H](C)CCC[C@H](C)CCCC(C)C)OCC[C@H](C)CCC[C@H](C)CCC[C@H](C)CCC[C@H](C)CCCC(C)C; MetaCyc Sesterterpanyl-glycero-phospholipids; reaction: 20 Oxidized-ferredoxins + a 2,3-bis-O-sesterterpanyl-sn-glycero-phospholipid <=> 20 H+ + 20 Reduced-ferredoxins + a 2,3-bis-O-geranylfarnesyl-sn-glycero-phospholipid (rxn60190)
a 1-alkyl-2,3-diacylglycerol (cpd43583): formula C6H7O5R3, charge 0; SMILES *COC[C@H](COC(*)=O)OC(*)=O; MetaCyc 1-alkyl-23-diacylglycerol
a dialkylglycerol (cpd43584): MetaCyc Dialkylglycerol
a glycerol dialkyl diether (cpd43585): formula C4H10O3R2, charge 0; SMILES *OC[C@@H](CO)O*.C; synonyms GDD; a glycerol dibiphytanol diether; MetaCyc GDDs
a butanetriol dialkyl diether (cpd43586): formula C5H12O3R2, charge 0; SMILES *OC(C)[C@@H](CO)O*.C; synonyms BDD; a butanetriol dibiphytanol diether; MetaCyc BDDs
a glycerol dialkyl calditol tetraether (cpd43587): formula C12H22O11R2, charge 0; SMILES OC[C@@H]1CO*O[C@H](CO[C@H]2[C@H](O)[C@@H](O)[C@@H](O)[C@@]2(O)CO)CO*O1; synonyms GDCT; GDNT; a calditoglycerocaldarchaeol; a glycerol dialkyl nonitol tetraether; a glycerol dibiphytanyl calditol tetraether; MetaCyc GDNTs
a pentanetriol dialkyl glycerol tetraether (cpd43588): formula C8H16O6R2, charge 0; SMILES CCC1O*O[C@H](CO)CO*O[C@@H]1CO; synonyms PDGT; a pentanetriol dibiphytanyl glycerol tetraether; MetaCyc PDGTs
a butanetriol dialkyl glycerol tetraether (cpd43589): formula C7H14O6R2, charge 0; SMILES CC1O*O[C@H](CO)CO*O[C@@H]1CO; synonyms BDGT; a butanetriol dibiphytanyl glycerol tetraether; MetaCyc BDGTs
a glycerol dialkyl glycerol tetraether (cpd43590): synonyms GDGT; MetaCyc GDGTs
lysophosphatidylcholine-16:1 (cpd43591): synonyms lysoPC-16:1; lysoPC16:1; MetaCyc Lysophosphatidylcholines-16-1
lysophosphatidylcholine-18:3 (cpd43592): synonyms lysoPC-18:3; lysoPC18:3; MetaCyc Lysophosphatidylcholines-18-3
lysophosphatidylcholine-18:0 (cpd43593): synonyms lysoPC-18:0; lysoPC18:0; MetaCyc Lysophosphatidylcholines-18-0
lysophosphatidylcholine-18:1 (cpd43594): synonyms lysoPC-18:1; lysoPC18:1; MetaCyc Lysophosphatidylcholines-18-1
lysophosphatidylcholine-16:0 (cpd43595): synonyms lysoPC-16:0; lysoPC16:0; MetaCyc Lysophosphatidylcholines-16-0
lysophosphatidylglycerol-18:3 (cpd43596): synonyms lysoPG-18:3; lysoPG18:3; MetaCyc Lysophosphatidylglycerols-18-3
a lysophosphatidylglycerol-18:1 (cpd43597): synonyms lysoPG-18:1; lysoPG18:1; MetaCyc Lysophosphatidylglycerols-18-1
lysophosphatidylglycerol-18:2 (cpd43598): synonyms lysoPG-18:2; lysoPG18:2; MetaCyc Lysophosphatidylglycerols-18-2
a ceramide phosphorylglycerol (cpd43599): formula C7H13NO8PR2, charge -1; SMILES *C(=O)N[C@@H](COP(=O)([O-])OC[C@H](O)CO)[C@@H](*)O; synonyms CPG; a ceramide phosphoglycerol; an N-acylceramide phosphoglycerol; MetaCyc Ceramide-Phosphoglycerols
a ceramide phosphorylglycerol phosphate (cpd43600): formula C7H12NO11P2R2, charge -3; SMILES *C(=O)N[C@@H](COP(=O)([O-])OC[C@H](O)COP(=O)([O-])[O-])[C@@H](*)O; synonyms CPGP; a ceramide phosphoglycerol phosphate; an N-acylceramide phosphoglycerol phosphate; MetaCyc Ceramide-Phosphoglycerolphosphates
a glycosylinositol phosphoceramide (cpd43601): formula C16H23NO17PR3, charge -2; SMILES *O[C@H]1[C@H](O)[C@@H](O)[C@@H](O[C@@H]2[C@@H](O)[C@H](O)[C@@H](O)[C@@H](O)[C@H]2OP(=O)([O-])OC[C@H](NC(*)=O)[C@@H](*)O)O[C@@H]1C(=O)[O-]; synonyms a GIPC; MetaCyc Glycosyl-IPCs
a long-chain ceramide (cpd43602): formula C16H31NO3R2, charge 0; SMILES *CCCCCCCCCCCCC(=O)N[C@@H](CO)[C@@H](*)O; MetaCyc Long-Chain-Ceramides; reaction: Sphingoids + Long-Chain-Acyl-CoAs <=> CoA + H+ + a long-chain ceramide (rxn57551)
a (4E)-4-sphinga-4,8-dienine ceramide (cpd43603): formula C19H34NO3R, charge 0; SMILES *C(=O)N[C@@H](CO)[C@H](O)/C=C/CCC=CCCCCCCCCC; synonyms a 4,8-sphingadienine ceramide; a sphinga-4,8-dienine ceramide; MetaCyc Sphinga-4-8-dienine-Ceramides; reaction: ACYL-COA + a sphinga-4,8-dienine <=> CoA + H+ + a (4E)-4-sphinga-4,8-dienine ceramide (rxn59385)
a bryostatin (cpd43604): MetaCyc Bryostatins
a (6R)-6-hydroxy-sphingosine ceramide (cpd43605): formula C19H38NO4R, charge 0; SMILES *C(=O)N[C@@H](CO)[C@H](O)CC[C@H](O)CCCCCCCCCCCC; MetaCyc 6-hydroxysphingosines
an ultra-long-chain ceramide (cpd43606): formula C30H59NO3R2, charge 0; SMILES *CCCCCCCCCCCCCCCCCCCCCCCCCCC(=O)N[C@@H](CO)[C@@H](*)O; MetaCyc ULC-Cermaides; reaction: Sphingoids + an ultra-long-chain fatty acyl-CoA <=> CoA + H+ + an ultra-long-chain ceramide (rxn59753)
an oligoglycosylceramide (cpd43607): MetaCyc Oligoglycosylceramides
a very-long-chain ceramide (cpd43608): formula C26H51NO3R2, charge 0; SMILES *CCCCCCCCCCCCCCCCCCCCCCC(=O)N[C@@H](CO)[C@@H](*)O; MetaCyc VLC-Ceramides; reaction: Sphingoids + VERY-LONG-CHAIN-FATTY-ACYL-COA <=> CoA + H+ + a very-long-chain ceramide (rxn58548)
a sphing-8-enine-ceramide (cpd43609): formula C19H36NO3R, charge 0; SMILES *C(=O)N[C@@H](CO)[C@H](O)CCCCC=CCCCCCCCCC; MetaCyc Sphing-8-enine-ceramides
a phytosphingosine 1-phosphate (cpd43610): formula C18H38NO6PR, charge -1; SMILES *CCCCCCCCCCCCCC[C@@H](O)[C@@H](O)[C@@H]([NH3+])COP(=O)([O-])[O-]; MetaCyc CPD-22276; reaction: ATP + a phytosphingosine <=> ADP + H+ + a phytosphingosine 1-phosphate (rxn59509)
a [phospholipid] trans-olefinic fatty acid (cpd43612): formula C12H21OR, charge 0; SMILES *C(=O)CCCCCCC/C=C/CC; synonyms a [phospholipid] (E)-olefinic fatty acid; MetaCyc Phospholipid-Trans-Olefinic-Fatty-Acids; reaction: a [phospholipid] cis-olefinic fatty acid <=> a [phospholipid] trans-olefinic fatty acid (rxn59278)
an N-linoleoyl-phosphatidylethanolamine (cpd43614): formula C25H41NO9PR2, charge -1; SMILES *C(=O)OC[C@H](COP(=O)([O-])OCCNC(=O)CCCCCCC/C=C\C/C=C\CCCCC)OC(*)=O; MetaCyc N-Linoleoyl-PE; reaction: H2O + an N-linoleoyl-phosphatidylethanolamine <=> H+ + linoleoyl ethanolamide + L-PHOSPHATIDATE (rxn59271)
an N-stearoyl-phosphatidylethanolamine (cpd43615): formula C25H45NO9PR2, charge -1; SMILES *C(=O)OC[C@H](COP(=O)([O-])OCCNC(=O)CCCCCCCCCCCCCCCCC)OC(*)=O; MetaCyc N-stearoyl-PE; reaction: H2O + an N-stearoyl-phosphatidylethanolamine <=> H+ + L-PHOSPHATIDATE + N-(2-hydroxyethyl)octadecanamide (rxn59555)
an N-oleoyl-phosphatidylethanolamine (cpd43616): formula C25H43NO9PR2, charge -1; SMILES *C(=O)OC[C@H](COP(=O)([O-])OCCNC(=O)CCCCCCC/C=C\CCCCCCCC)OC(*)=O; MetaCyc N-Oleoyl-PE; reaction: H2O + an N-oleoyl-phosphatidylethanolamine <=> H+ + L-PHOSPHATIDATE + Oleoylethanolamide (rxn57461)
a p-nitrophenyl-modified glycoside (cpd43617): formula C6H4NO2R, charge 0; SMILES *c1ccc([N+](=O)[O-])cc1; synonyms a 4-nitrophenyl-modified glycoside; MetaCyc PNP-Modified-Glycosides